Curated chemical-gene interactions, Comparative Toxicogenomics Database
Organism: Mus musculus

The compound results in increased expression of mRNA:
- Fasn, Mlxip (PMID 34979169)

The compound results in increased activity of protein:
- Gpt (PMID 34979169)

The compound metabolite results in decreased expression of mRNA:
- Scd1 (PMID 31468958)

The compound metabolite results in decreased expression of protein:
- Scd1 (PMID 31468958)

The compound results in decreased expression of mRNA:
- Scd1 (PMID 31468958)

The compound results in decreased expression of protein:
- Scd1 (PMID 31468958)

Interactions in context:
- [Vancomycin co-treated with Neomycin co-treated with Metronidazole co-treated with the compound] results in increased expression of ACACA mRNA (PMID 34979169)
- [Vancomycin co-treated with Neomycin co-treated with Metronidazole co-treated with the compound] results in increased expression of ADIPOQ mRNA (PMID 34979169)
- [Vancomycin co-treated with Neomycin co-treated with Metronidazole] inhibits the reaction [the compound results in increased expression of FASN mRNA] (PMID 34979169)
- [Vancomycin co-treated with Neomycin co-treated with Metronidazole] inhibits the reaction [the compound results in increased activity of GPT protein] (PMID 34979169)
- [Vancomycin co-treated with Neomycin co-treated with Metronidazole co-treated with the compound] results in increased expression of LEP mRNA (PMID 34979169)
- [Vancomycin co-treated with Neomycin co-treated with Metronidazole] inhibits the reaction [the compound results in increased expression of MLXIP mRNA] (PMID 34979169)

Effects on cell and tissue processes:
- the compound affects cellular response to xenobiotic stimulus, in Plasma (PMID 31468958)
- [the compound affects cellular response to xenobiotic stimulus] which affects the abundance of Lysophosphatidylcholines, in Plasma (PMID 31468958)
- [the compound metabolite affects cellular response to xenobiotic stimulus] which affects the abundance of Lysophosphatidylcholines, in Plasma (PMID 31468958)
- Oleic Acid affects the reaction [[the compound metabolite affects cellular response to xenobiotic stimulus] which affects the abundance of Lysophosphatidylcholines], in Plasma (PMID 31468958)
- the compound metabolite results in decreased glutathione biosynthetic process, in Plasma (PMID 31468958)
- the compound results in decreased glutathione biosynthetic process, in Plasma (PMID 31468958)
- the compound results in increased L-aspartate:2-oxoglutarate aminotransferase activity, in Serum (PMID 34979169)
- [Vancomycin co-treated with Neomycin co-treated with Metronidazole] inhibits the reaction [the compound results in increased L-aspartate:2-oxoglutarate aminotransferase activity], in Serum (PMID 34979169)
- the compound metabolite results in increased triglyceride biosynthetic process, in Plasma (PMID 31468958)
- the compound metabolite results in increased triglyceride biosynthetic process, in Liver (PMID 31468958)
- the compound results in increased triglyceride biosynthetic process, in Plasma (PMID 31468958)
- the compound results in increased triglyceride biosynthetic process, in Liver (PMID 31468958)
- Oleic Acid inhibits the reaction [the compound metabolite results in increased triglyceride biosynthetic process], in Plasma (PMID 31468958)
- the compound affects triglyceride metabolic process, in Serum (PMID 34979169)
- [the compound affects triglyceride metabolic process] which results in increased abundance of Triglycerides, in Serum (PMID 34979169)
- [Vancomycin co-treated with Neomycin co-treated with Metronidazole] inhibits the reaction [[the compound affects triglyceride metabolic process] which results in increased abundance of Triglycerides], in Serum (PMID 34979169)

Compound: elemicin (MeSH C002135)
